# PTPN3
Type: protein
Organism: Homo sapiens
Identifier: P26045
Protein name: Tyrosine-protein phosphatase non-receptor type 3

Curated causal relations that act on it:
1. MAP3K7 (Mitogen-activated protein kinase kinase kinase 7) acts, with unknown effect, on PTPN3 by phosphorylation at Ser359 (PAMRRSLsVEHLETK).
  Evidence (PMID 9341175; Homo sapiens): Mutation of ser359 and ser853 to alanine significantly reduced the association between 14-3-3beta and ptph1. Furthermore, association of ptph1 and 14-3-3beta was detected in several cell lines and was regulated in response to extracellular signals